Poly(glycerol phosphate) teichoic acid biosynthesis in Staphylococcus epidermidis (strain ATCC 35984 / DSM 28319 / BCRC 17069 / CCUG 31568 / BM 3577 / RP62A)

Class: Cell wall biogenesis

Member: Teichoic acid poly(glycerol phosphate) polymerase, gene tagF (SERP1960), UniProt Q5HLM5, EC 2.7.8.12
  4-O-[(2R)-glycerylphospho]-N-acetyl-beta-D-mannosaminyl-(1->4)-N-acetyl-alpha-D-glucosaminyl di-trans,octa-cis-undecaprenyl diphosphate + n CDP-glycerol = 4-O-{[(2R)-1-glycerylphospho](n)-(2R)-1-glycerylphospho}-N-acetyl-beta-D-mannosaminyl-(1->4)-N-acetyl-alpha-D-glucosaminyl undecaprenyl diphosphate + n CMP + n H(+) [RHEA:13565] PMID:20400947
  Location: Cell membrane; Peripheral membrane protein
  Evidence for the pathway: curator inference
